# sphingosine kinase
EC 2.7.1.91
Class: Transferases > Transferring phosphorus-containing groups > Phosphotransferases with an alcohol group as acceptor
Systematic name: ATP:sphingoid base 1-phosphotransferase
Also called: SPHK1 (gene name); SPHK2 (gene name); dihydrosphingosine kinase; dihydrosphingosine kinase (phosphorylating); sphingosine kinase (phosphorylating); sphingoid base kinase; sphinganine kinase; ATP:sphinganine 1-phosphotransferase

[Reaction]
  ATP + a sphingoid base = ADP + a sphingoid base 1-phosphate

[Reactions in KEGG]
  Sphingosine + ATP <=> Sphingosine 1-phosphate + ADP (R01926)
  ATP + Sphinganine <=> ADP + Sphinganine 1-phosphate (R02976)

[Substrates]
  ATP; sphingoid base

[Products]
  ADP; sphingoid base 1-phosphate

[Pathways]
  Sphingolipid metabolism (map00600)
  Metabolic pathways (map01100)

[Comment]
  The enzyme is involved in the production of sphingolipid metabolites. It phosphorylates various sphingoid long-chain bases, such as sphingosine, D-erythro-dihydrosphingosine (sphinganine), phytosphingosine (4-hydroxysphinganine), 4-hydroxy-8-sphingenine, 4,8-sphingadienine and D-threo-dihydrosphingosine and L-threo-dihydrosphingosine. The exact substrate range depends on the species.

[Orthologs]
  sphingosine kinase (SPHK, K04718): human SPHK2, SPHK1; budding yeast LCB5, LCB4; Arabidopsis SPHK2, SPHK1

[History]
  EC 2.7.1.91 created 1976, modified 1980, modified 2016

[References]
  Stoffel W et al. Sphingosine kinase in blood platelets. Hoppe Seylers Z Physiol Chem 354:562-6 (1973) PMID:4372149
  Stoffel W et al. The metabolism of sphingosine bases in Tetrahymena pyriformis. Sphingosine kinase and sphingosine-1-phosphate lyase. Hoppe Seylers Z Physiol Chem 355:61-74 (1974) PMID:4373374
  Nagiec MM et al. The LCB4 (YOR171c) and LCB5 (YLR260w) genes of Saccharomyces encode sphingoid long chain base kinases. J Biol Chem 273:19437-42 (1998) PMID:9677363
  Kohama T et al. Molecular cloning and functional characterization of murine sphingosine kinase. J Biol Chem 273:23722-8 (1998) PMID:9726979
  Liu H et al. Molecular cloning and functional characterization of a novel mammalian sphingosine kinase type 2 isoform. J Biol Chem 275:19513-20 (2000) PMID:10751414
  Worrall D et al. Involvement of sphingosine kinase in plant cell signalling. Plant J 56:64-72 (2008) PMID:18557834
